Organism: Mammalia
Source: CORUM
Purification: coimmunoprecipitation
Reference: PMID 12370315

Subunits (3):
- NOTCH4: Neurogenic locus notch homolog protein 4
- Rbpj: Recombining binding protein suppressor of hairless
- Maml2: Maml2 protein

Complex: MAML2-RBP-Jkappa-Notch4 complex
Functions: regulation of RNA biosynthetic process; regulation of transcription, DNA-templated; DNA binding; Notch signaling pathway; nucleus
